Organism: Homo sapiens
Source: Surfaceome, mainclass

Members (432):
1. ABCA1, ABCA12, ABCA13, ABCA2, ABCA3, ABCA4, ABCA5, ABCA6, ABCA7, ABCA8, ABCA9, ABCB1, ABCB11, ABCB4, ABCB5, ABCB9, ABCC1, ABCC10, ABCC11, ABCC12, ABCC2, ABCC3, ABCC4, ABCC5, ABCC9, ABCG2, ABCG4, ABCG5, AQP1, AQP10, AQP2, AQP4, AQP5, AQP8, AQP9, ATP13A1, ATP13A2, ATP13A3, ATP13A5, ATP1A1, ATP1A2, ATP1A3, ATP1A4, ATP1B1, ATP1B2, ATP1B3, ATP1B4, ATP2B2, ATP2B3, ATP2B4
2. ATP4B, BEST2, BEST4, CACHD1, CACNA1C, CACNA1G, CACNA1I, CACNG1, CACNG2, CACNG3, CACNG4, CACNG5, CACNG6, CACNG7, CACNG8, CHRNA1, CHRNA10, CHRNA2, CHRNA3, CHRNA4, CHRNA5, CHRNA6, CHRNA7, CHRNA9, CHRNB1, CHRNB2, CHRNB3, CHRNB4, CHRND, CHRNE, CHRNG, CLCNKB, GABRA1, GABRA2, GABRA3, GABRA4, GABRA5, GABRA6, GABRB1, GABRB2, GABRB3, GABRD, GABRE, GABRG1, GABRG2, GABRG3, GABRP, GABRQ, GABRR1, GABRR2
3. GABRR3, GLRA1, GLRA2, GLRA3, GLRB, GRIA1, GRIA2, GRIA3, GRIA4, GRID1, GRID2, GRIK1, GRIK2, GRIK3, GRIK4, GRIK5, GRIN1, GRIN2A, GRIN2B, GRIN2C, GRIN2D, GRIN3A, GRIN3B, HTR3A, HTR3B, HTR3C, HTR3D, HTR3E, KCNA3, KCNG4, KCNJ12, KCNJ3, KCNJ4, KCNK18, KCNK5, KCNMB1, KCNMB2, KCNMB3, KCNMB4, KCNS1, KCNV2, MCOLN1, MFSD14A, MFSD8, MIP, NIPAL1, NIPAL2, NIPAL3, NIPAL4, NKAIN1
4. NKAIN2, NKAIN3, P2RX1, P2RX2, P2RX3, P2RX4, P2RX6, P2RX7, PKD1, PKD1L1, PKD1L2, PKD1L3, PKD2, PKD2L1, PKDREJ, RHAG, RHCG, SCN10A, SCN11A, SCN1A, SCN1B, SCN2A, SCN2B, SCN3A, SCN3B, SCN4A, SCN4B, SCN5A, SCN7A, SCN8A, SCN9A, SERINC1, SERINC2, SERINC3, SERINC4, SERINC5, SLC10A1, SLC10A2, SLC10A3, SLC10A4, SLC10A5, SLC10A6, SLC11A1, SLC11A2, SLC12A1, SLC12A2, SLC12A3, SLC12A4, SLC12A5, SLC12A6
5. SLC12A7, SLC12A8, SLC12A9, SLC13A1, SLC13A2, SLC13A3, SLC13A4, SLC14A1, SLC14A2, SLC15A1, SLC15A2, SLC15A3, SLC15A4, SLC16A1, SLC16A12, SLC16A4, SLC16A5, SLC16A6, SLC16A7, SLC16A8, SLC17A1, SLC17A5, SLC17A6, SLC17A7, SLC17A8, SLC17A9, SLC18A1, SLC18A2, SLC18A3, SLC19A1, SLC19A2, SLC19A3, SLC1A1, SLC1A2, SLC1A3, SLC1A4, SLC1A5, SLC1A6, SLC1A7, SLC20A2, SLC22A1, SLC22A11, SLC22A12, SLC22A13, SLC22A14, SLC22A15, SLC22A16, SLC22A17, SLC22A2, SLC22A20P
6. SLC22A23, SLC22A25, SLC22A3, SLC22A4, SLC22A5, SLC22A6, SLC22A7, SLC22A8, SLC22A9, SLC23A1, SLC23A2, SLC24A2, SLC24A3, SLC24A4, SLC24A5, SLC26A1, SLC26A2, SLC26A3, SLC26A4, SLC26A5, SLC26A6, SLC26A8, SLC26A9, SLC28A1, SLC28A2, SLC28A3, SLC29A1, SLC29A2, SLC29A3, SLC29A4, SLC2A1, SLC2A10, SLC2A11, SLC2A12, SLC2A13, SLC2A14, SLC2A2, SLC2A3, SLC2A4, SLC2A5, SLC2A6, SLC2A7, SLC2A8, SLC2A9, SLC30A1, SLC31A1, SLC32A1, SLC33A1, SLC34A1, SLC34A2
7. SLC34A3, SLC35A5, SLC35F4, SLC36A1, SLC36A2, SLC36A3, SLC36A4, SLC37A1, SLC37A2, SLC37A3, SLC37A4, SLC38A1, SLC38A11, SLC38A2, SLC38A4, SLC38A5, SLC38A8, SLC38A9, SLC39A10, SLC39A12, SLC39A2, SLC39A4, SLC39A5, SLC39A6, SLC39A8, SLC39A9, SLC3A1, SLC3A2, SLC40A1, SLC41A1, SLC41A2, SLC41A3, SLC43A1, SLC43A2, SLC43A3, SLC44A1, SLC44A2, SLC44A3, SLC44A4, SLC44A5, SLC45A2, SLC45A4, SLC46A1, SLC46A2, SLC46A3, SLC4A1, SLC4A10, SLC4A4, SLC4A5, SLC4A7
8. SLC4A8, SLC5A1, SLC5A10, SLC5A11, SLC5A12, SLC5A2, SLC5A3, SLC5A4, SLC5A5, SLC5A6, SLC5A7, SLC5A8, SLC5A9, SLC6A1, SLC6A11, SLC6A12, SLC6A13, SLC6A14, SLC6A15, SLC6A16, SLC6A17, SLC6A18, SLC6A19, SLC6A2, SLC6A20, SLC6A3, SLC6A4, SLC6A5, SLC6A6, SLC6A7, SLC6A8, SLC6A9, SLC7A1, SLC7A10, SLC7A14, SLC7A2, SLC7A3, SLC7A4, SLC7A5, SLC7A6, SLC7A9, SLC8A1, SLC8A2, SLC8A3, SLC8B1, SLC9A1, SLC9A2, SLC9A3, SLC9A6, SLC9A7
9. SLCO1A2, SLCO1B1, SLCO1B3, SLCO1B7, SLCO1C1, SLCO2A1, SLCO2B1, SLCO3A1, SLCO4A1, SLCO4C1, SLCO5A1, SLCO6A1, SPNS2, SPNS3, STEAP4, SV2A, SV2B, SV2C, SVOPL, TMEM104, TMEM235, TMEM37, TPCN1, TRPV2, TRPV4, TRPV5, TRPV6, TTYH1, TTYH2, TTYH3, XKR3, ZACN

Category: Transporters